4-oxy-6-(4-oxybezoyloxy)dauc-8,9-en
Mus musculus, Comparative Toxicogenomics Database, MeSH C111068

4-oxy-6-(4-oxybezoyloxy)dauc-8,9-en results in increased expression of mRNA:
- Cat, Gpx1, Sod1 (PMID 33501774)

Effects on cell and tissue processes:
- 4-oxy-6-(4-oxybezoyloxy)dauc-8,9-en affects lipid catabolic process, in Liver (PMID 33501774)
- [4-oxy-6-(4-oxybezoyloxy)dauc-8,9-en affects lipid catabolic process] which results in decreased abundance of Malondialdehyde, in Liver (PMID 33501774)
